Drug: Budralazine (JAN/INN)
KEGG drug D01997
Also called: Buterazine (TN)

Properties
- Formula: C14H16N4
- Exact mass: 240.1375
- Mol weight: 240.30

Efficacy
- Antihypertensive, Vasodilator

Class
- Cardiovascular agent
- DG02046  Hydrazinophthalazine derivative

Classification
- Drug groups > Cardiovascular agent > DG02046  Hydrazinophthalazine derivative

Comment
- Hydrazinophthalazine derivative

Cross-references
- CAS: 36798-79-5
- PubChem: 7849059
- LigandBox: D01997
- NIKKAJI: J3.183F
